Pathway: CDP-diacylglycerol biosynthesis
Organism: Helicobacter pylori (strain ATCC 700392 / 26695) (Campylobacter pylori)

Class: Phospholipid metabolism

Sub-pathway: CDP-diacylglycerol from sn-glycerol 3-phosphate
Step 2 of 3: 1-acyl-sn-glycerol-3-phosphate acyltransferase, gene plsC (HP_1348), UniProt O25903, EC 2.3.1.51
  a 1-acyl-sn-glycero-3-phosphate + an acyl-CoA = a 1,2-diacyl-sn-glycero-3-phosphate + CoA [RHEA:19709]
  Location: Cell inner membrane; Peripheral membrane protein
  Function: Converts lysophosphatidic acid (LPA) into phosphatidic acid by incorporating acyl moiety at the 2 position.
Step 3 of 3: Phosphatidate cytidylyltransferase, gene cdsA (HP_0215), UniProt O25004, EC 2.7.7.41
  a 1,2-diacyl-sn-glycero-3-phosphate + CTP + H(+) => a CDP-1,2-diacyl-sn-glycerol + diphosphate [RHEA:16229]
  Location: Cell inner membrane; Multi-pass membrane protein
  Evidence for the pathway: by similarity
